Pathway figure: Sodium butyrate enhances sorafenib-induced ferroptosis and immunogenic cell death by modulating IRF2-Oasl2-cGAS pathway in colorectal cancer
Paper: PMC12639863
Text mining of the figure suggests these Homo sapiens genes: IFNG, GZMB, IRF2, CGAS, HMGB1
